(4E,8E)-10-(4-hydroxy-6-methoxy-7-methyl-3-oxo-1,3-dihydro-2-benzofuran-5-yl)-4,8-dimethyldeca-4,8-dienoate (cpd39298) in ModelSEED biochemistry

formula C22H27O6, charge -1; SMILES COc1c(C)c2c(c(O)c1C/C=C(\C)CC/C=C(\C)CCC(=O)[O-])C(=O)OC2; InChIKey NEGCNVRPGPHOAR-CCLLZULESA-M

ChEBI 167390

Formed in:
- S-Adenosyl-L-methionine + (4E,8E)-10-(4,6-dihydroxy-7-methyl-3-oxo-1,3-dihydro-2-benzofuran-5-yl)-4,8-dimethyldeca-4,8-dienoate <=> S-Adenosyl-homocysteine + H+ + (4E,8E)-10-(4-hydroxy-6-methoxy-7-methyl-3-oxo-1,3-dihydro-2-benzofuran-5-yl)-4,8-dimethyldeca-4,8-dienoate (rxn56145)
Consumed in:
- ATP + CoA + (4E,8E)-10-(4-hydroxy-6-methoxy-7-methyl-3-oxo-1,3-dihydro-2-benzofuran-5-yl)-4,8-dimethyldeca-4,8-dienoate <=> PPi + AMP + (4E,8E)-10-(4-hydroxy-6-methoxy-7-methyl-3-oxo-1,3-dihydro-2-benzofuran-5-yl)-4,8-dimethyldeca-4,8-dienoyl-CoA (rxn56146)